Spag16 (MGI:MGI:1913972)
GO-CAM causal activity model. Organism: Mus musculus.

Annotated activities:
- Spag16 acts causally upstream of or within cerebrospinal fluid circulation (occurs in brain ventricle) [genetic interaction: PMID 17323374]
- Spag16 acts causally upstream of or within cilium movement involved in cell motility (occurs in sperm) [mutant phenotype: PMID 20042536]
- Spag16 acts causally upstream of or within cell motility in response to calcium ion (occurs in sperm) [mutant phenotype: PMID 20042536]
- Spag16 acts causally upstream of or within mucociliary clearance (occurs in lung) [genetic interaction: PMID 17323374]
- Spag16 acts causally upstream of or within sperm axoneme assembly (occurs in testis) [mutant phenotype: PMID 15328412]
- Spag16 acts causally upstream of or within microtubule sliding (occurs in sperm) [mutant phenotype: PMID 20042536]
- Spag16 has protein binding; input Spag6l [physical interaction: PMID 12391165]
- Spag16 has protein binding; input Meig1 [physical interaction: PMID 15328412]
Other statements:
- Spag16 (located in axonemal central apparatus (part of sperm)) [direct assay: PMID 12391165]
- Spag16 (located in axonemal central apparatus (part of sperm)) [mutant phenotype: PMID 17699735]
- Spag16 (located in axoneme (part of sperm)) [direct assay: PMID 16382026]
- Spag16 (located in axoneme (part of testis; part of sperm)) [direct assay: PMID 15328412]
- Spag16 (located in cytoplasm (part of male germ cell)) [direct assay: PMID 16382026]
- Spag16 (located in cytoplasm (part of spermatocyte; part of testis)) [direct assay: PMID 15328412]
- Spag16 (located in cytoplasm (part of testis)) [direct assay: PMID 15328412]
- Spag16 (located in manchette (part of spermatid)) [direct assay: PMID 25715396]
- Spag16 (located in nucleus (part of spermatid; part of testis)) [direct assay: PMID 15328412]